LINC01035 (Homo sapiens): relations recorded in Comparative Toxicogenomics Database

LINC01035 is affected by S-(1,2-dichlorovinyl)-L-cysteine [PMID 35811015].